Pathway figure: Network of metabolic pathways associated with different metabolites
Paper: Study on the Intervention Mechanism of Cryptotanshinone on Human A2780 Ovarian Cancer Cell Line Using GC-MS-Based Cellular Metabolomics. Tong Wang, et al. Pharmaceuticals (Basel). 2023 Jun;16(6). PMC10304112, F6

Caption: Schematic diagram of the network of metabolic pathways associated with different metabolites. Red indicates downward adjustment; blue indicates upward adjustment
